Curated chemical-gene interactions, Comparative Toxicogenomics Database
Organism: Mus musculus

The compound results in increased activity of protein:
- Smpd3 (PMID 12566438)

Interactions in context:
- [[CYP3A11 protein co-treated with CYP3A16 protein co-treated with CYP3A25 protein co-treated with CYP3A41A protein co-treated with CYP3A44 protein co-treated with CYP3A57 protein co-treated with CYP3A59 protein] affects the susceptibility to Dietary Fats] which affects the abundance of the compound (PMID 29738703)
- the compound promotes the reaction [Chlordecone results in increased activity of PRKCB protein] (PMID 1724372)
- the compound promotes the reaction [Dicofol results in increased activity of PRKCB protein] (PMID 1724372)
- [Magnesium Chloride co-treated with the compound] promotes the reaction [SMPD3 protein results in increased degradation of Sphingomyelins] (PMID 12566438)

Effects on cell and tissue processes:
- [[Air Pollutants results in increased abundance of Particulate Matter] which affects glycerophospholipid metabolic process] which results in increased abundance of the compound, in Liver (PMID 36858098)
- [Clarithromycin affects glycerophospholipid metabolic process] which results in increased abundance of the compound, in Cerebral Cortex (PMID 34458952)
- [[Dietary Fats co-treated with bisphenol AF] affects lipid metabolic process] which results in decreased abundance of the compound, in Liver (PMID 36632902)
- [Glyphosate affects phosphatidylserine metabolic process] which results in increased abundance of the compound, in Testis (PMID 37087751)
- [Doxorubicin affects phospholipid metabolic process] which results in increased abundance of the compound, in Kidney (PMID 39922518)
- [Dietary Fats affects regulation of lipid metabolic process] which results in decreased abundance of the compound, in Colon, Epithelium (PMID 29346762)
- [diisononyl phthalate affects regulation of phosphatidylserine metabolic process] which affects the abundance of the compound, in Plasma (PMID 31577137)

Compound: Phosphatidylserines (MeSH D010718)
